Protorifamycin I (cpd09025) in ModelSEED biochemistry

formula C35H44NO10, charge -1, mass 638.0; SMILES C/C1=C/C=C/[C@H](C)[C@H](O)[C@@H](C)[C@@H](O)[C@@H](C)[C@H](O)[C@H](C)[C@@H](O)[C@@H](CO)/C=C(\C)C(=O)c2c([O-])c(C)cc3c2C(=O)C=C(NC1=O)C3=O; InChIKey DWSNNJANRGBGNU-SMGNAMCTSA-M

KEGG C12246; MetaCyc CPD-21873

Formed in:
- Proansamycin X => 3 H+ + Protorifamycin I (rxn04449)
Consumed in:
- Protorifamycin I => Rifamycin W (rxn04450)